RHEA:16953: succinylornithine transaminase

Enzyme classification: EC 2.6.1.81, succinylornithine transaminase
Equation: N(2)-succinyl-L-ornithine + 2-oxoglutarate = N-succinyl-L-glutamate 5-semialdehyde + L-glutamate
Left side:
- N(2)-succinyl-L-ornithine [N2-succinyl-L-ornithinate(1−)]: CHEBI:58514; formula C9H15N2O5, charge -1; SMILES [NH3+]CCC[C@H](NC(=O)CCC(=O)[O-])C(=O)[O-]
- 2-oxoglutarate [2-oxoglutarate(2−)]: CHEBI:16810; formula C5H4O5, charge -2; SMILES O=C([O-])CCC(=O)C(=O)[O-]
Right side:
- N-succinyl-L-glutamate 5-semialdehyde [N-succinyl-L-glutamic 5-semialdehyde(2−)]: CHEBI:58520; formula C9H11NO6, charge -2; SMILES O=CCC[C@H](NC(=O)CCC(=O)[O-])C(=O)[O-]
- L-glutamate [L-glutamate(1−)]: CHEBI:29985; formula C5H8NO4, charge -1; SMILES [NH3+][C@@H](CCC(=O)[O-])C(=O)[O-]
Reaction SMILES (left to right): [NH3+]CCC[C@H](NC(=O)CCC(=O)[O-])C(=O)[O-].O=C([O-])CCC(=O)C(=O)[O-]>>O=CCC[C@H](NC(=O)CCC(=O)[O-])C(=O)[O-].[NH3+][C@@H](CCC(=O)[O-])C(=O)[O-]
Status: approved, chemically balanced.
Gene Ontology function: GO:0043825 succinylornithine:2-oxoglutarate transaminase activity
Cross-references: KEGG R04217; EcoCyc SUCCORNTRANSAM-RXN; MetaCyc SUCCORNTRANSAM-RXN

Enzymes curated in Swiss-Prot (47 proteins, 47 organisms):
- Pseudomonas aeruginosa (strain ATCC 15692 / DSM 22644 / CIP 104116 / JCM 14847 / LMG 12228 / 1C / PRS 101 / PAO1): aruC, Succinylornithine transaminase/acetylornithine aminotransferase (O30508; experimental; PMID:9393691)
- Citrobacter koseri (strain ATCC BAA-895 / CDC 4225-83 / SGSC4696): astC, Succinylornithine transaminase (A8AHE0; by sequence model)
- Escherichia coli (strain 55989 / EAEC): astC, Succinylornithine transaminase (B7L6M2; by sequence model)
- Escherichia coli (strain ATCC 8739 / DSM 1576 / NBRC 3972 / NCIMB 8545 / WDCM 00012 / Crooks): astC, Succinylornithine transaminase (B1IPI2; by sequence model)
- Escherichia coli (strain K12 / DH10B): astC, Succinylornithine transaminase (B1XGK9; by sequence model)
- Escherichia coli (strain K12 / MC4100 / BW2952): astC, Succinylornithine transaminase (C4ZZA4; by sequence model)
- Escherichia coli (strain K12): astC, Succinylornithine transaminase (P77581; physiological direction left-to-right; curator inference; PMID:9696779)
- Escherichia coli (strain SE11): astC, Succinylornithine transaminase (B6IBG8; by sequence model)
- Escherichia coli (strain SMS-3-5 / SECEC): astC, Succinylornithine transaminase (B1LDY3; by sequence model)
- Escherichia coli (strain UTI89 / UPEC): astC, Succinylornithine transaminase (Q1RB45; by sequence model)
- Escherichia coli O127:H6 (strain E2348/69 / EPEC): astC, Succinylornithine transaminase (B7USC9; by sequence model)
- Escherichia coli O139:H28 (strain E24377A / ETEC): astC, Succinylornithine transaminase (A7ZML6; by sequence model)
- Escherichia coli O157:H7: astC, Succinylornithine transaminase (Q8X598; by sequence model)
- Escherichia coli O157:H7 (strain EC4115 / EHEC): astC, Succinylornithine transaminase (B5YQ35; by sequence model)
- Escherichia coli O17:K52:H18 (strain UMN026 / ExPEC): astC, Succinylornithine transaminase (B7N584; by sequence model)
- Escherichia coli O1:K1 / APEC: astC, Succinylornithine transaminase (A1ABS9; by sequence model)
- Escherichia coli O45:K1 (strain S88 / ExPEC): astC, Succinylornithine transaminase (B7MAV9; by sequence model)
- Escherichia coli O6:H1 (strain CFT073 / ATCC 700928 / UPEC): astC, Succinylornithine transaminase (Q8FGZ9; by sequence model)
- Escherichia coli O6:K15:H31 (strain 536 / UPEC): astC, Succinylornithine transaminase (Q0TH82; by sequence model)
- Escherichia coli O7:K1 (strain IAI39 / ExPEC): astC, Succinylornithine transaminase (B7NT29; by sequence model)
- Escherichia coli O8 (strain IAI1): astC, Succinylornithine transaminase (B7M1G0; by sequence model)
- Escherichia coli O81 (strain ED1a): astC, Succinylornithine transaminase (B7MVM7; by sequence model)
- Escherichia coli O9:H4 (strain HS): astC, Succinylornithine transaminase (A8A0U0; by sequence model)
- Escherichia fergusonii (strain ATCC 35469 / DSM 13698 / CCUG 18766 / IAM 14443 / JCM 21226 / LMG 7866 / NBRC 102419 / NCTC 12128 / CDC 0568-73): astC, Succinylornithine transaminase (B7LQ44; by sequence model)
- Photorhabdus laumondii subsp. laumondii (strain DSM 15139 / CIP 105565 / TT01) (Photorhabdus luminescens subsp. laumondii): astC, Succinylornithine transaminase (Q7N2G7; by sequence model)
- Salmonella agona (strain SL483): astC, Succinylornithine transaminase (B5F846; by sequence model)
- Salmonella choleraesuis (strain SC-B67): astC, Succinylornithine transaminase (Q57PX9; by sequence model)
- Salmonella dublin (strain CT_02021853): astC, Succinylornithine transaminase (B5FJD8; by sequence model)
- Salmonella enteritidis PT4 (strain P125109): astC, Succinylornithine transaminase (B5QWJ0; by sequence model)
- Salmonella gallinarum (strain 287/91 / NCTC 13346): astC, Succinylornithine transaminase (B5RB01; by sequence model)
- Salmonella heidelberg (strain SL476): astC, Succinylornithine transaminase (B4TGE0; by sequence model)
- Salmonella newport (strain SL254): astC, Succinylornithine transaminase (B4T3Z4; by sequence model)
- Salmonella paratyphi A (strain AKU_12601): astC, Succinylornithine transaminase (B5BA72; by sequence model)
- Salmonella paratyphi A (strain ATCC 9150 / SARB42): astC, Succinylornithine transaminase (Q5PHC8; by sequence model)
- Salmonella paratyphi B (strain ATCC BAA-1250 / SPB7): astC, Succinylornithine transaminase (A9N278; by sequence model)
- Salmonella paratyphi C (strain RKS4594): astC, Succinylornithine transaminase (C0Q6X9; by sequence model)
- Salmonella typhi: astC, Succinylornithine transaminase (Q8Z6F9; by sequence model)
- Salmonella typhimurium (strain LT2 / SGSC1412 / ATCC 700720): astC, Succinylornithine transaminase (Q8ZPV2; by sequence model)
- Shigella boydii serotype 18 (strain CDC 3083-94 / BS512): astC, Succinylornithine transaminase (B2U3D0; by sequence model)
- Shigella boydii serotype 4 (strain Sb227): astC, Succinylornithine transaminase (Q321P0; by sequence model)
- Shigella sonnei (strain Ss046): astC, Succinylornithine transaminase (Q3Z295; by sequence model)
- Yersinia enterocolitica serotype O:8 / biotype 1B (strain NCTC 13174 / 8081): astC, Succinylornithine transaminase (A1JS45; by sequence model)
- Yersinia pestis: astC, Succinylornithine transaminase (Q8D0D7; by sequence model)
- Yersinia pestis bv. Antiqua (strain Angola): astC, Succinylornithine transaminase (A9QZ63; by sequence model)
- Yersinia pestis bv. Antiqua (strain Antiqua): astC, Succinylornithine transaminase (Q1C8B1; by sequence model)
- Yersinia pseudotuberculosis serotype I (strain IP32953): astC, Succinylornithine transaminase (Q66B21; by sequence model)
- Yersinia pseudotuberculosis serotype O:1b (strain IP 31758): astC, Succinylornithine transaminase (A7FIL6; by sequence model)

Literature: PMID:3534538, PMID:3129535, PMID:2865249, PMID:9696779, PMID:9393691
